CNNM3: innate immunity interactions
Curated in InnateDB. Organism: Homo sapiens.

ADRB2 interacts with CNNM3 (physical association). affinity chromatography technology, epithelial cell, embryonic kidney cell line, PMID 23798571
CNNM3 interacts with ELAVL1 (physical association; CNNM3 rna). anti bait coimmunoprecipitation, epithelial cell, cervical cell line, PMID 19322201
Complex of 22 interactors (physical association). anti tag coimmunoprecipitation, epithelial cell, embryonic kidney cell line, PMID 21903422